Urad (MGI:MGI:3647519)
Organism: Mus musculus
Type: Gene Ontology causal activity model

Annotated activities:
- Urad has carboxy-lyase activity [direct assay: PMID 16462750]